Kinetic measurements of one enzymatic reaction
Synechocystis sp.: dimethylpropiothetin dethiomethylase (EC 4.4.1.3), Q9ZHG9. Source: Evidence for cysteine persulfide as reaction product of L-Cyst(e)ine C-S-lyase (C-DES) from Synechocystis. Analyses using cystine analogues and recombinant C-DES (PMID 9867829).
  forward direction; rate law Michaelis-Menten; recombinant; pH 7.3, 30 °C; kcat 29 s^-1, concentration(unknown compound) 0.003 to 0.02 mg/ml, kcat/Km(Desaminocystine) 5.8e+04 M^-1 s^-1, Km(Desaminocystine) 0.0005 M

Reaction: H2O + Desaminocystine <-> Pyruvate + NH3 + 3-Disulfanylpropanoic acid (SABIO-RK)